SynGO synapse annotation of SLC17A8
Organism: Homo sapiens
Type: Gene Ontology causal activity model
Rationale: The paper is the first characterization of VGLUT3. Figure 2 shows [3H]L- glutamate uptake in intracellular membrane vesicles obtained from BON cell lysates stably expressing VGLUT3, VGLUT2 or mock vesicles. Figure 2a and 2b demonstrate the fraction of [3H]L- glutamate uptake that is sensitive to the H+ ionophore CCCP. CCCP-sensitive uptake is seen in VGLUT3 and VGLUT2-expressing membranes, but not in the mock membranes. Figure 2c demonstrates the glutamate specificity of VGLUT3. Figure 3 presents the kinetics of VGLUT2 and VGLUT3-dependent glutamate transport.. Experimental description: To analyze whether P45 represents a novel glutamate transporter, its cDNA was stably expressed in the serotoninergic endocrine cell line BON (Evers et al., 1991). *BON cell line is derived from a metastatic human carcinoid tumor of the pancreas.

Annotated activities:
1. activity of SLC17A8 [PMID 12097496]
   part of: neurotransmitter loading into synaptic vesicle [PMID 12097496]

Gene products: SLC17A8